INPP4A (Homo sapiens): relations recorded in Comparative Toxicogenomics Database
Gene-to-gene relations here were derived automatically, often by joining two papers through a shared chemical. They need not mean that one gene acts on the other.

INPP4A has its state changed by ABCB1 [PMID 25728017, 28903495]; ALAD [PMID 16341691, 19515364, 20510440, 28903495, 30025905, 30081045]; ALDH2 [PMID 28212632, 28903495]; BACH1 [PMID 28903495, 36096218]; GCLM [PMID 25728017, 28903495]; GSTT1 [PMID 25728017, 28903495]; HECTD4 [PMID 28212632, 28903495]; MT2A [PMID 22005883, 28903495]; MYL2 [PMID 28212632, 28903495]; OGA; SLC11A2 [PMID 25483413, 28903495]; SLC4A7 [PMID 17687451, 28903495]; STIM1 [PMID 24953315, 28903495]; TRPC1 [PMID 24953315, 28903495]; VDR [PMID 19515364, 20692022, 23433214, 28903495].
INPP4A is affected by 2,3,7,8-tetrachlorodibenzodioxine [PMID 21296121, 32109520]; Arsenic [PMID 25304211]; CGP 52608 [PMID 28238834]; FR900359 [PMID 37730182]; N(alpha)-methyl-L-tryptophan [PMID 31054353]; Zinc deficiency [PMID 18593933]; aflatoxin B1 [PMID 27153756, 30157460]; all-trans-retinoic acid [PMID 33167477]; benzo[a]pyrene [PMID 27901495, 30453624]; benzo[e]pyrene [PMID 30157460]; bisphenol A [PMID 31601247]; cyclosporin A [PMID 20106945]; doxorubicin [PMID 29803840]; enzyme inhibitor [PMID 23301498]; fulvestrant [PMID 31601247]; lead(0) [PMID 28903495]; methapyrilene [PMID 30157460]; methotrexate [PMID 17400583]; nickel atom [PMID 24768652]; paracetamol [PMID 22230336, 29067470, 33387578]; quercitrin [PMID 25193878]; urethane [PMID 28818685].
INPP4A is in a complex with RORA.